# Transcriptional regulator ModE (modE, b0761, UniProt P0A9G8)

Organism: Escherichia coli K-12 MG1655
General function: transcription, DNA-templated
Specific function: The ModE-Mo complex acts as a repressor of the modABC operon, involved in the transport of molybdate. Upon binding molybdate, the conformation of the protein changes, promoting dimerization of ModE-Mo. The protein dimer is then competent to bind a DNA region, upstream of the modABC operon, which contains an 8-base inverted repeat 5'-TAACGTTA-3' flanked by two CAT boxes. Acts also as an enhancer of the expression of genes coding for molybdoenzymes, both directly and indirectly. ModE also interacts with tungstate.

## Gene Ontology
Function: ATP binding; ATP-binding cassette (ABC) transporter complex; cytoplasm; DNA binding; hydrolase activity, acting on acid anhydrides, catalyzing transmembrane movement of substances; molybdate ion transmembrane transporter activity; molybdenum ion binding; sequence-specific DNA binding transcription factor activity; transcription, DNA-templated